Equation: (3R)-3-hydroxy-D-aspartate = glyoxylate + glycine
Left side:
- (3R)-3-hydroxy-D-aspartate [(3R)-3-hydroxy-D-aspartate(1−)]: CHEBI:60898; formula C4H6NO5, charge -1; SMILES [NH3+][C@@H](C(=O)[O-])[C@@H](O)C(=O)[O-]
Right side:
- glyoxylate: CHEBI:36655; formula C2HO3, charge -1; SMILES O=CC(=O)[O-]
- glycine [glycine zwitterion]: CHEBI:57305; formula C2H5NO2, charge 0; SMILES [NH3+]CC(=O)[O-]
Reaction SMILES (left to right): [NH3+][C@@H](C(=O)[O-])[C@@H](O)C(=O)[O-]>>[H]C(=O)C(=O)[O-].[NH3+]CC(=O)[O-]
Status: approved, chemically balanced.

Enzymes curated in Swiss-Prot (2 proteins, 2 organisms):
- Paracoccus denitrificans: dhaa (Q8GRC8; experimental; PMID:12835921)
- Paracoccus denitrificans (strain Pd 1222): bhcC (A1B8Z1; by similarity)

Literature: PMID:12835921

Enzyme classification: EC 4.1.3.41, 3-hydroxy-D-aspartate aldolase
Cross-references: MetaCyc RXN-11768; KEGG R09717
Rhea entry RHEA:27938.
